Participants:
- 3-hydroxyhispidin [3-hydroxyhispidin(1−)]: CHEBI:190289; formula C13H9O6, charge -1; SMILES O=c1oc(/C=C/c2ccc(O)c(O)c2)cc([O-])c1O
- O2 [dioxygen]: CHEBI:15379; formula O2, charge 0; SMILES O=O
- 4-[(E)-2-(3,4-dihydroxyphenyl)ethenyl]-1,7-dihydroxy-2,3,5-trioxabicyclo[2.2.2]oct-7-en-6-one [4-[(E)-2-(3,4-dihydroxyphenyl)ethenyl]-1-hydroxy-6-oxo-2,3,5-trioxabicyclo[2.2.2]oct-7-en-7-olate]: CHEBI:190291; formula C13H9O8, charge -1; SMILES O=C1OC2(/C=C/c3ccc(O)c(O)c3)C=C([O-])C1(O)OO2
Reaction SMILES (left to right): O=C1OC(/C=C/C2=CC(O)=C(O)C=C2)=CC([O-])=C1O.O=O>>O=C1OC2(/C=C/C3=CC(O)=C(O)C=C3)C=C([O-])C1(O)OO2
Status: approved, chemically balanced.

Enzymes curated in Swiss-Prot (4 proteins, 4 organisms):
- Neonothopanus nambi (Agaricus nambi): luz, Luciferase (A0A3G9JYH7; physiological direction left-to-right; experimental; PMID:28508049)
- Armillaria gallica (Bulbous honey fungus) (Armillaria bulbosa): luz, Luciferase (A0A2H3E985; physiological direction left-to-right; by similarity)
- Armillaria mellea (Honey mushroom) (Agaricus melleus): luz, Luciferase (A0A3G9JTR4; physiological direction left-to-right; by similarity)
- Armillaria ostoyae (Armillaria root rot fungus): luz, Luciferase (A0A3G9K3N1; physiological direction left-to-right; by similarity)

Literature: PMID:30478037, PMID:28508049

These participants make up RHEA:71147: 3-hydroxyhispidin + O2 = 4-[(E)-2-(3,4-dihydroxyphenyl)ethenyl]-1,7-dihydroxy-2,3,5-trioxabicyclo[2.2.2]oct-7-en-6-one
Cross-references: MetaCyc RXN-19087
Comment: RHEA:71147 part of RHEA:71143
